Zdhhc17, zinc finger, DHHC domain containing 17 (Mus musculus)
============================================================

Lipid-related gene in the LIPID MAPS Proteome Database (LMP001681). Gene ID 320150. UniProt Q80TN5.

Synonyms: A230053P19Rik; BB187739; D130071N24Rik; Hip14
Alternate names: palmitoyltransferase ZDHHC17; DHHC-17; huntingtin interacting protein 14; huntingtin-interacting protein 14; zinc finger DHHC domain-containing protein 17
Map Location: 10 D1 10
EC Number: 2.3.1.225
Catalytic Activity: Palmitoyl-CoA + [protein]-L-cysteine = [protein]-S-palmitoyl-L-cysteine + CoA.
Function: Palmitoyltransferase specific for a subset of neuronal proteins, including SNAP25, DLG4/PSD95, GAD2, SYT1 and HD. Palmitoylates MPP1 in erythrocytes. May be involved in the sorting or targeting of critical proteins involved in the initiating events of endocytosis at the plasma membrane. Has transforming activity. Mediates Mg(2+) transport. {ECO:0000269 PubMed:15489887, ECO:0000269 PubMed:15603741}.
Induction: Up-regulated by low extracellular Mg(2+). {ECO:0000269 PubMed:18794299}.
Ptm: Autopalmitoylated. Autopalmitoylation has a regulatory role in ZDHHC17-mediated Mg(2+) transport (By similarity). {ECO:0000250}.
Similarity: Belongs to the DHHC palmitoyltransferase family. AKR/ZDHHC17 subfamily. {ECO:0000305}.
Similarity: Contains 1 DHHC-type zinc finger. {ECO:0000255 PROSITE-ProRule:PRU00067}.
Similarity: Contains 5 ANK repeats. {ECO:0000255 PROSITE- ProRule:PRU00023}.
Subcellular Location: Golgi apparatus membrane {ECO:0000250}; Multi-pass membrane protein {ECO:0000250}. Cytoplasmic vesicle membrane {ECO:0000250}; Multi-pass membrane protein {ECO:0000250}. Note=Localized predominantly in the perinuclear regions of neurons from the cortex, striatum and hippocampus. Colocalized with HD in the medium spiny neurons of the striatum and the spiny neurons that project into the globus pallidus. {ECO:0000269 PubMed:12393793}.
Subunit: Interacts (via ANK repeats) with HD. {ECO:0000250}.
Tissue Specificity: Expressed in liver, testis, kidney, heart, pancreas and brain. Highest expression was seen in the brain. {ECO:0000269 PubMed:12393793}.
GO function: magnesium ion transmembrane transporter activity (ISS); palmitoyltransferase activity (IDA); protein-cysteine S-palmitoyltransferase activity (ISS); signal transducer activity (IEA); zinc ion binding (IEA)
GO process: lipoprotein transport (IEA); positive regulation of I-kappaB kinase/NF-kappaB signaling (IEA); protein palmitoylation (IDA)
GO component: Golgi-associated vesicle membrane (ISS); Golgi membrane (ISS); integral component of membrane (IEA)
Domains: Ankyrin repeat; Ankyrin repeat-containing domain; Zinc finger, DHHC-type, palmitoyltransferase